mannitol biosynthesis (MetaCyc pathway; reactions matched in BKMS-react)

1. D-mannitol 1-phosphate + H2O = D-mannitol + phosphate
   enzyme: acid phosphatase (EC 3.1.3.2) [Homo sapiens ACP7, ACP5, ACP1, ACP2, ACP3; Mus musculus Acp7, Acp5, Acp1, Acp2, Acp3; Saccharomyces cerevisiae S288C PHO3, PHO5, PHO11, PHO12, DIA3, LTP1; Escherichia coli K-12 aphA; Arabidopsis thaliana PAP10, PAP11, PAP12, PAP13, PAP15, PAP17, PAP18, PAP19, PAP20, PAP21, PAP22, PAP23]; mannitol-1-phosphatase (EC 3.1.3.22) [Escherichia coli K-12 hxpA, hxpB]; sugar-phosphatase (EC 3.1.3.23) [Escherichia coli K-12 hxpA, hxpB, ybiV, yidA, yigL; Bacillus subtilis subsp. subtilis str. 168 araL]; inositol-phosphate phosphatase (EC 3.1.3.25) [Homo sapiens IMPA1, IMPA2; Mus musculus Impa1, Impa2; Saccharomyces cerevisiae S288C INM1, INM2; Escherichia coli K-12 suhB; Arabidopsis thaliana HISN7, IMPL1, VTC4; Bacillus subtilis subsp. subtilis str. 168 suhB]; sugar-terminal-phosphatase (EC 3.1.3.58)
   note: natural substrates
   ids: KEGG R02167; MetaCyc MANNITOL-1-PHOSPHATASE-RXN; SABIO-RK 581,9945; BRENDA BR11736
2. D-mannitol 1-phosphate + NADP+ = D-mannose 6-phosphate + NADPH + H+
   enzyme: mannose-6-phosphate 6-reductase (EC 1.1.1.224)
   note: natural substrates
   ids: KEGG R01817; MetaCyc MANNOSE-6-PHOSPHATE-6-REDUCTASE-RXN; BRENDA BR33674
3. D-Mannose 6-phosphate = D-fructose 6-phosphate
   enzyme: mannose-6-phosphate isomerase (EC 5.3.1.8) [Homo sapiens MPI; Mus musculus Mpi; Saccharomyces cerevisiae S288C PMI40; Escherichia coli K-12 manA; Arabidopsis thaliana PMI1, PMI2; Bacillus subtilis subsp. subtilis str. 168 manA, gmuF, yvyI]; glucose-6-phosphate isomerase (EC 5.3.1.9) [Homo sapiens GPI; Mus musculus Gpi; Saccharomyces cerevisiae S288C PGI1; Escherichia coli K-12 pgi; Arabidopsis thaliana PGI1, PGIC; Bacillus subtilis subsp. subtilis str. 168 pgi]
   note: natural substrates
   ids: KEGG R00772,R01819; MetaCyc MANNPISOM-RXN; SABIO-RK 1124; BRENDA BR239
Gene names in square brackets are Swiss-Prot proteins with that EC number.